(R)-pantothenate biosynthesis in Pelagibacter ubique (strain HTCC1062)

Class: Cofactor biosynthesis

Sub-pathway: (R)-pantoate from 3-methyl-2-oxobutanoate
Step 1 of 2: 3-methyl-2-oxobutanoate hydroxymethyltransferase, gene panB (SAR11_0653), UniProt Q4FMW6, EC 2.1.2.11
  (6R)-5,10-methylene-5,6,7,8-tetrahydrofolate + 3-methyl-2-oxobutanoate + H2O = 2-dehydropantoate + (6S)-5,6,7,8-tetrahydrofolate [RHEA:11824]
  Cofactors: Mg(2+)
  Location: Cytoplasm
  Evidence for the pathway: by sequence model

Sub-pathway: (R)-pantothenate from (R)-pantoate and beta-alanine
Step 1 of 1: Pantothenate synthetase, gene panC (SAR11_1088), UniProt Q4FLP6, EC 6.3.2.1
  (R)-pantoate + beta-alanine + ATP = (R)-pantothenate + AMP + diphosphate + H(+) [RHEA:10912]
  Location: Cytoplasm
  Evidence for the pathway: by sequence model
